MNXR117447: RXN-12257.c

Reaction: H(+) + benzoate + O2 + NADPH = NADP(+) + 1-hydroxy-6-oxocyclohex-2-ene-1-carboxylate
Mass and charge balanced.
Compounds:
- H(+) (MNXM1; mnx:PROTON), H, charge 1, SMILES [H+]
- benzoate (MNXM217; chebi:16150), C7H5O2, charge -1, SMILES O=C([O-])C1=CC=CC=C1
- O2 (MNXM735438; chebi:15379), O2, charge 0, SMILES O=O
- NADPH (MNXM738702; chebi:57783), C21H26N7O17P3, charge -4, SMILES NC(=O)C1=CN([C@@H]2O[C@H](COP(=O)([O-])OP(=O)([O-])OC[C@H]3O[C@@H](N4C=NC5=C4N=CN=C5N)[C@H](OP(=O)([O-])[O-])[C@@H]3O)[C@@H](O)[C@H]2O)C=CC1
- NADP(+) (MNXM5; chebi:58349), C21H25N7O17P3, charge -3, SMILES NC(=O)C1=CC=C[N+]([C@@H]2O[C@H](COP(=O)([O-])OP(=O)([O-])OC[C@H]3O[C@@H](N4C=NC5=C4N=CN=C5N)[C@H](OP(=O)([O-])[O-])[C@@H]3O)[C@@H](O)[C@H]2O)=C1
- 1-hydroxy-6-oxocyclohex-2-ene-1-carboxylate (MNXM6951; metacycM:CPD-13172), C7H7O4, charge -1, SMILES O=C([O-])C1(O)C=CCCC1=O
EC numbers: 1.14.13; 1.14.13.-

The same reaction in each source database:
- MetaCyc RXN-12257: benzoate + dioxygen + NADPH + H+ => 1-hydroxy-6-oxocyclohex-2-ene-1-carboxylate + NADP+
- ModelSEED rxn22716 (RXN-12257.c): NADPH + O2 + H+ + Benzoate = NADP + 6-hydroxy-2-cyclohexen-one-carboxylate
